Organism: Streptococcus suis (strain 98HAH33)

Member: Queuine tRNA-ribosyltransferase, gene tgt (SSU98_1389), UniProt A4W2F8, EC 2.4.2.29
  7-aminomethyl-7-carbaguanine + guanosine(34) in tRNA = 7-aminomethyl-7-carbaguanosine(34) in tRNA + guanine [RHEA:24104]
  Cofactors: Zn(2+)
  Evidence for the pathway: by sequence model

Pathway: tRNA-queuosine biosynthesis (trna modification) in Streptococcus suis (strain 98HAH33).
